Curated chemical-gene interactions, Comparative Toxicogenomics Database
Organism: organism not stated

Interactions in context:
- [CBS protein results in increased metabolism of Homocysteine] which results in increased chemical synthesis of the compound (PMID 23665415)

Compound: Cystathionine (MeSH D003540)
